Caption: The main components of the hedgehog pathway. Membrane proteins are either blue or red, inactive proteins are green and active proteins are colored pink. The red crosses indicate target proteins for hedgehog inhibitors (HHis). In canonical hedgehog (HH) signaling, HH ligands are modified by hedgehog acyltransferase (HHAT) and released from HH-secreting cells. HH ligands then bind to the cell membrane protein patched (PTCH), which leads to release of smoothened (SMO). SMO moves to the primary cilium where it prevents breakdown of GLI family zinc finger proteins (GLI) allowing them to translocate to the nucleus and promote expression of HH-signaling target genes. In basal cell carcinomas (BCCs), inactivating PTCH1 mutations are most common (70–90%) followed by activating SMO mutations (10–20%). Created with BioRender.com.
Paper: Topical Delivery of Hedgehog Inhibitors: Current Status and Perspectives. Kristian Kåber Pedersen, et al. Int J Mol Sci. 2022 Nov;23(22):14191. PMC9692957, F1
Pathway figure: Topical Delivery of Hedgehog Inhibitors: Current Status and Perspectives
